Pathway: LPS core biosynthesis
Organism: Bordetella pertussis

Class: Bacterial outer membrane biogenesis

Member: 3-deoxy-D-manno-octulosonic acid transferase, gene waaA, UniProt Q45374, EC 2.4.99.12
  lipid IVA (E. coli) + CMP-3-deoxy-beta-D-manno-octulosonate = alpha-Kdo-(2->6)-lipid IVA (E. coli) + CMP + H(+) [RHEA:28066] PMID:10198035
  Location: Cell inner membrane; Peripheral membrane protein; Cytoplasmic side
